Curated chemical-gene interactions, Comparative Toxicogenomics Database
Organism: Canis lupus familiaris

The compound results in increased secretion of protein:
- HEXB (PMID 21334356)

Interactions in context:
- G(M1) Ganglioside inhibits the reaction [the compound results in increased secretion of HEXB protein] (PMID 21334356)
- sialogangliosides inhibits the reaction [the compound results in increased secretion of HEXB protein] (PMID 21334356)
- trisialoganglioside GT1 inhibits the reaction [the compound results in increased secretion of HEXB protein] (PMID 21334356)

Compound: Melitten (MeSH D008555)
